A KEGG ortholog group

[Functional classification]
  KEGG Orthology (KO) > Not Included in Pathway or Brite > Unclassified: metabolism > Enzymes with EC numbers
  Enzymes > 1. Oxidoreductases > 1.12  Acting on hydrogen as donor > 1.12.2  With a cytochrome as acceptor > 1.12.2.1  cytochrome-c3 hydrogenase

Name of this ortholog: [NiFe] hydrogenase small subunit
KEGG ortholog K18008
Symbol: hydA
EC: 1.12.2.1

[Cross-references]
  GO: 0047806

[References]
  Deckers HM et al. Cloning and sequencing of a [NiFe] hydrogenase operon from Desulfovibrio vulgaris Miyazaki F. J Gen Microbiol 136:2021-8 (1990) PMID:2269874
